CDP-diacylglycerol degradation in Mycobacterium leprae (strain Br4923)

Class: Phospholipid metabolism

Sub-pathway: phosphatidate from CDP-diacylglycerol
Step 1 of 1: CDP-diacylglycerol pyrophosphatase, gene cdh (MLBr01417), UniProt B8ZRL0, EC 3.6.1.26
  a CDP-1,2-diacyl-sn-glycerol + H2O = a 1,2-diacyl-sn-glycero-3-phosphate + CMP + 2 H(+) [RHEA:15221]
  Location: Cell membrane; Single-pass membrane protein
  Evidence for the pathway: by sequence model
